Cellular Processes:Peroxisome:Carnitine shuttle in an organism that the file does not name
Subsystem of OptFlux repository model iCY1106, a genome-scale metabolic model of an organism that the file does not name. It holds 76 reactions and 2 genes.

- carnitine + dodecanoyl-coa <=> CoA + dodecanoyl-carnitine in the cytoplasm. Carnitine O-acetyltransferase (EC 2.3.1.7), encoded by MA-080-1.
- dodecanoyl-carnitine [cytoplasm] + carnitine [mitochondrion] => carnitine [cytoplasm] + dodecanoyl-carnitine [mitochondrion]. Carnitine O-acetyltransferase, encoded by MA-213-426.
- carnitine + dodecanoyl-coa <=> CoA + dodecanoyl-carnitine in the mitochondrion. Carnitine O-acetyltransferase (EC 2.3.1.7), encoded by MA-080-1.
- carnitine + myristoyl-coa <=> CoA + myristoyl-carnitine in the cytoplasm. Carnitine O-acetyltransferase (EC 2.3.1.7), encoded by MA-080-1.
- myristoyl-carnitine [cytoplasm] + carnitine [mitochondrion] => carnitine [cytoplasm] + myristoyl-carnitine [mitochondrion]. Carnitine O-acetyltransferase, encoded by MA-213-426.
- carnitine + myristoyl-coa <=> CoA + myristoyl-carnitine in the mitochondrion. Carnitine O-acetyltransferase (EC 2.3.1.7), encoded by MA-080-1.
- carnitine + hexadecanoyl-coa <=> CoA + palmitoyl-carnitine in the cytoplasm. Carnitine O-acetyltransferase (EC 2.3.1.7), encoded by MA-080-1.
- palmitoyl-carnitine [cytoplasm] + carnitine [mitochondrion] => carnitine [cytoplasm] + palmitoyl-carnitine [mitochondrion]. Carnitine O-acetyltransferase, encoded by MA-213-426.
- carnitine + hexadecanoyl-coa <=> CoA + palmitoyl-carnitine in the mitochondrion. Carnitine O-acetyltransferase (EC 2.3.1.7), encoded by MA-080-1.
- carnitine + hexadecenoyl-CoA <=> CoA + hexadecenoyl-carnitine in the cytoplasm. Carnitine O-acetyltransferase (EC 2.3.1.7), encoded by MA-080-1.
- hexadecenoyl-carnitine [cytoplasm] + carnitine [mitochondrion] => carnitine [cytoplasm] + hexadecenoyl-carnitine [mitochondrion]. Carnitine O-acetyltransferase, encoded by MA-213-426.
- carnitine + hexadecenoyl-CoA <=> CoA + hexadecenoyl-carnitine in the mitochondrion. Carnitine O-acetyltransferase (EC 2.3.1.7), encoded by MA-080-1.
- carnitine + hexadecadienoyl-CoA <=> CoA + hexadecadienoyl-carnitine in the cytoplasm. Carnitine O-acetyltransferase (EC 2.3.1.7), encoded by MA-080-1.
- hexadecadienoyl-carnitine [cytoplasm] + carnitine [mitochondrion] => carnitine [cytoplasm] + hexadecadienoyl-carnitine [mitochondrion]. Carnitine O-acetyltransferase, encoded by MA-213-426.
- carnitine + hexadecadienoyl-CoA <=> CoA + hexadecadienoyl-carnitine in the mitochondrion. Carnitine O-acetyltransferase (EC 2.3.1.7), encoded by MA-080-1.
- carnitine + octadecanoyl-coa <=> CoA + stearoyl-carnitine in the cytoplasm. Carnitine O-acetyltransferase (EC 2.3.1.7), encoded by MA-080-1.
- stearoyl-carnitine [cytoplasm] + carnitine [mitochondrion] => carnitine [cytoplasm] + stearoyl-carnitine [mitochondrion]. Carnitine O-acetyltransferase, encoded by MA-213-426.
- carnitine + octadecanoyl-coa <=> CoA + stearoyl-carnitine in the mitochondrion. Carnitine O-acetyltransferase (EC 2.3.1.7), encoded by MA-080-1.
- carnitine + octadecenoyl-coa <=> CoA + octadecenoyl-carnitine in the cytoplasm. Carnitine O-acetyltransferase (EC 2.3.1.7), encoded by MA-080-1.
- octadecenoyl-carnitine [cytoplasm] + carnitine [mitochondrion] => carnitine [cytoplasm] + octadecenoyl-carnitine [mitochondrion]. Carnitine O-acetyltransferase, encoded by MA-213-426.
- carnitine + octadecenoyl-coa <=> CoA + octadecenoyl-carnitine in the mitochondrion. Carnitine O-acetyltransferase (EC 2.3.1.7), encoded by MA-080-1.
- carnitine + linoleoyl-CoA <=> CoA + octadecadienoyl-carnitine in the cytoplasm. Carnitine O-acetyltransferase (EC 2.3.1.7), encoded by MA-080-1.
- octadecadienoyl-carnitine [cytoplasm] + carnitine [mitochondrion] => carnitine [cytoplasm] + octadecadienoyl-carnitine [mitochondrion]. Carnitine O-acetyltransferase, encoded by MA-213-426.
- carnitine + linoleoyl-CoA <=> CoA + octadecadienoyl-carnitine in the mitochondrion. Carnitine O-acetyltransferase (EC 2.3.1.7), encoded by MA-080-1.
- carnitine + gamma-Linolenoyl-CoA <=> CoA + c183(6)car in the cytoplasm. Carnitine O-acetyltransferase (EC 2.3.1.7), encoded by MA-080-1.
- c183(6)car [cytoplasm] + carnitine [mitochondrion] => carnitine [cytoplasm] + c183(6)car [mitochondrion]. Carnitine O-acetyltransferase, encoded by MA-213-426.
- carnitine + gamma-Linolenoyl-CoA <=> CoA + c183(6)car in the mitochondrion. Carnitine O-acetyltransferase (EC 2.3.1.7), encoded by MA-080-1.
- carnitine + Eicosanoyl-CoA <=> CoA + eicosanoyl-car in the cytoplasm. Carnitine O-acetyltransferase (EC 2.3.1.7), encoded by MA-080-1.
- eicosanoyl-car [cytoplasm] + carnitine [mitochondrion] => carnitine [cytoplasm] + eicosanoyl-car [mitochondrion]. Carnitine O-acetyltransferase, encoded by MA-213-426.
- carnitine + Eicosanoyl-CoA <=> CoA + eicosanoyl-car in the mitochondrion. Carnitine O-acetyltransferase (EC 2.3.1.7), encoded by MA-080-1.
- carnitine + 8,11,14-Eicosatrienoyl-CoA <=> CoA + di-homo-gama-linolenate-car in the cytoplasm. Carnitine O-acetyltransferase (EC 2.3.1.7), encoded by MA-080-1.
- di-homo-gama-linolenate-car [cytoplasm] + carnitine [mitochondrion] => carnitine [cytoplasm] + c203(6)car [mitochondrion]. Carnitine O-acetyltransferase, encoded by MA-213-426.
- carnitine + 8,11,14-Eicosatrienoyl-CoA <=> CoA + c203(6)car in the mitochondrion. Carnitine O-acetyltransferase (EC 2.3.1.7), encoded by MA-080-1.
- carnitine + Arachidonyl-CoA <=> CoA + aracar in the cytoplasm. Carnitine O-acetyltransferase (EC 2.3.1.7), encoded by MA-080-1.
- aracar [cytoplasm] + carnitine [mitochondrion] => carnitine [cytoplasm] + aracar [mitochondrion]. Carnitine O-acetyltransferase, encoded by MA-213-426.
- carnitine + Arachidonyl-CoA <=> CoA + aracar in the mitochondrion. Carnitine O-acetyltransferase (EC 2.3.1.7), encoded by MA-080-1.
- carnitine + Docosanoyl-CoA <=> CoA + c220car in the cytoplasm. Carnitine O-acetyltransferase (EC 2.3.1.7), encoded by MA-080-1.
- c220car [cytoplasm] + carnitine [mitochondrion] => carnitine [cytoplasm] + c220car [mitochondrion]. Carnitine O-acetyltransferase, encoded by MA-213-426.
- carnitine + Docosanoyl-CoA <=> CoA + c220car in the mitochondrion. Carnitine O-acetyltransferase (EC 2.3.1.7), encoded by MA-080-1.
- carnitine + (7Z,10Z,13Z,16Z)-Docosatetraenoyl-CoA <=> 4 H+ + CoA + c224(6)car in the cytoplasm. Carnitine O-acetyltransferase (EC 2.3.1.7), encoded by MA-080-1.
- c224(6)car [cytoplasm] + carnitine [mitochondrion] => carnitine [cytoplasm] + c224(6)car [mitochondrion]. Carnitine O-acetyltransferase, encoded by MA-213-426.
- carnitine + (7Z,10Z,13Z,16Z)-Docosatetraenoyl-CoA <=> CoA + 4 H+ + c224(6)car in the mitochondrion. Carnitine O-acetyltransferase (EC 2.3.1.7), encoded by MA-080-1.
- carnitine + Tetracosanoyl-CoA <=> CoA + c240car in the cytoplasm. Carnitine O-acetyltransferase (EC 2.3.1.7), encoded by MA-080-1.
- c240car [cytoplasm] + carnitine [mitochondrion] => carnitine [cytoplasm] + c240car [mitochondrion]. Carnitine O-acetyltransferase, encoded by MA-213-426.
- carnitine + Tetracosanoyl-CoA <=> CoA + c240car in the mitochondrion. Carnitine O-acetyltransferase (EC 2.3.1.7), encoded by MA-080-1.
- carnitine + (9Z,12Z,15Z,18Z)-Tetracosatetraenoyl-CoA <=> CoA + c244(6)car in the cytoplasm. Carnitine O-acetyltransferase (EC 2.3.1.7), encoded by MA-080-1.
- c244(6)car [cytoplasm] + carnitine [mitochondrion] => carnitine [cytoplasm] + c244(6)car [mitochondrion]. Carnitine O-acetyltransferase, encoded by MA-213-426.
- carnitine + (9Z,12Z,15Z,18Z)-Tetracosatetraenoyl-CoA <=> CoA + c244(6)car in the mitochondrion. Carnitine O-acetyltransferase (EC 2.3.1.7), encoded by MA-080-1.
- carnitine + alpha-Linolenoyl-CoA <=> CoA + c183(3)car in the cytoplasm. Carnitine O-acetyltransferase (EC 2.3.1.7), encoded by MA-080-1.
- c183(3)car [cytoplasm] + carnitine [mitochondrion] => carnitine [cytoplasm] + c183(3)car [mitochondrion]. Carnitine O-acetyltransferase, encoded by MA-213-426.
- carnitine + alpha-Linolenoyl-CoA <=> CoA + c183(3)car in the mitochondrion. Carnitine O-acetyltransferase (EC 2.3.1.7), encoded by MA-080-1.
- carnitine + Stearidonoyl-CoA <=> CoA + c184(3)car in the cytoplasm. Carnitine O-acetyltransferase (EC 2.3.1.7), encoded by MA-080-1.
- c184(3)car [cytoplasm] + carnitine [mitochondrion] => carnitine [cytoplasm] + c184(3)car [mitochondrion]. Carnitine O-acetyltransferase, encoded by MA-213-426.
- carnitine + Stearidonoyl-CoA <=> CoA + c184(3)car in the mitochondrion. Carnitine O-acetyltransferase (EC 2.3.1.7), encoded by MA-080-1.
- carnitine + (11Z,14Z,17Z)-Icosatrienoyl-CoA <=> 2 H+ + CoA + c204(3)car in the cytoplasm. Carnitine O-acetyltransferase (EC 2.3.1.7), encoded by MA-080-1.
- c204(3)car [cytoplasm] + carnitine [mitochondrion] => carnitine [cytoplasm] + c204(3)car [mitochondrion]. Carnitine O-acetyltransferase, encoded by MA-213-426.
- carnitine + (11Z,14Z,17Z)-Icosatrienoyl-CoA <=> CoA + 2 H+ + c204(3)car in the mitochondrion. Carnitine O-acetyltransferase (EC 2.3.1.7), encoded by MA-080-1.
- carnitine + eicosapentaenoyl-CoA <=> CoA + c205(3)car in the cytoplasm. Carnitine O-acetyltransferase (EC 2.3.1.7), encoded by MA-080-1.
- c205(3)car [cytoplasm] + carnitine [mitochondrion] => carnitine [cytoplasm] + c205(3)car [mitochondrion]. Carnitine O-acetyltransferase, encoded by MA-213-426.
- carnitine + eicosapentaenoyl-CoA <=> CoA + c205(3)car in the mitochondrion. Carnitine O-acetyltransferase (EC 2.3.1.7), encoded by MA-080-1.
- carnitine + (7Z,10Z,13Z,16Z,19Z)-Docosapentaenoyl-CoA <=> CoA + c225(3)car in the cytoplasm. Carnitine O-acetyltransferase (EC 2.3.1.7), encoded by MA-080-1.
- c225(3)car [cytoplasm] + carnitine [mitochondrion] => carnitine [cytoplasm] + c225(3)car [mitochondrion]. Carnitine O-acetyltransferase, encoded by MA-213-426.
- carnitine + (7Z,10Z,13Z,16Z,19Z)-Docosapentaenoyl-CoA <=> CoA + c225(3)car in the mitochondrion. Carnitine O-acetyltransferase (EC 2.3.1.7), encoded by MA-080-1.
- carnitine + (9Z,12Z,15Z,18Z,21Z)-Tetracosaheptaenoyl-CoA <=> CoA + c245(3)car in the cytoplasm. Carnitine O-acetyltransferase (EC 2.3.1.7), encoded by MA-080-1.
- c245(3)car [cytoplasm] + carnitine [mitochondrion] => carnitine [cytoplasm] + c245(3)car [mitochondrion]. Carnitine O-acetyltransferase, encoded by MA-213-426.
- carnitine + (9Z,12Z,15Z,18Z,21Z)-Tetracosaheptaenoyl-CoA <=> CoA + c245(3)car in the mitochondrion. Carnitine O-acetyltransferase (EC 2.3.1.7), encoded by MA-080-1.
- carnitine + (6Z,9Z,12Z,15Z,18Z,21Z)-Tetracosahexaenoyl-CoA <=> CoA + c246(3)car in the cytoplasm. Carnitine O-acetyltransferase (EC 2.3.1.7), encoded by MA-080-1.
- c246(3)car [cytoplasm] + carnitine [mitochondrion] => carnitine [cytoplasm] + c246(3)car [mitochondrion]. Carnitine O-acetyltransferase, encoded by MA-213-426.
- carnitine + (6Z,9Z,12Z,15Z,18Z,21Z)-Tetracosahexaenoyl-CoA <=> CoA + c246(3)car in the mitochondrion. Carnitine O-acetyltransferase (EC 2.3.1.7), encoded by MA-080-1.
- CoA + c226(3)car <=> carnitine + (4Z,7Z,10Z,13Z,16Z,19Z)-Docosahexaenoyl-CoA in the cytoplasm. Carnitine O-acetyltransferase (EC 2.3.1.7), encoded by MA-080-1.
- carnitine [cytoplasm] + c226(3)car [mitochondrion] <=> c226(3)car [cytoplasm] + carnitine [mitochondrion]. Carnitine O-acetyltransferase, encoded by MA-213-426.
- carnitine [mitochondrion] + c245(6)car [cytoplasm] => carnitine [cytoplasm] + c245(6)car [mitochondrion]. Carnitine O-acetyltransferase, encoded by MA-213-426.
- carnitine + (6Z,9Z,12Z,15Z,18Z)-Tetracosapentaenoyl-CoA <=> CoA + c245(6)car in the mitochondrion. Carnitine O-acetyltransferase (EC 2.3.1.7), encoded by MA-080-1.
- carnitine [mitochondrion] + c225(6)car [cytoplasm] => carnitine [cytoplasm] + c225(6)car [mitochondrion]. Carnitine O-acetyltransferase, encoded by MA-213-426.
- carnitine + (4Z,7Z,10Z,13Z,16Z)-Docosapentaenoyl-CoA <=> CoA + c225(6)car in the mitochondrion. Carnitine O-acetyltransferase (EC 2.3.1.7), encoded by MA-080-1.
- carnitine + (4Z,7Z,10Z,13Z,16Z,19Z)-Docosahexaenoyl-CoA <=> CoA + c226(3)car in the mitochondrion. Carnitine O-acetyltransferase (EC 2.3.1.7), encoded by MA-080-1.